One subsystem of iECD_1391, a genome-scale metabolic model of Escherichia coli BL21(DE3): 14 reactions and 21 genes.

- 2-Demethylmenaquinol 8 + Fumarate → 2-Demethylmenaquinone 8 + Succinate in the cytosol. Fumarate reductase (EC 1.3.99.1), encoded by frdD and frdC and frdB and frdA. MetaNetX MNXR99639.
- ATP + CoA + Succinate ⇌ ADP + Phosphate + Succinyl-CoA in the cytosol. Succinyl-CoA synthetase (ADP-forming) (EC 6.2.1.5), encoded by sucC and sucD. Rhea 17664, 17663; KEGG R00405; MetaNetX MNXR104635.
- Fumarate + H2O ⇌ L-Malate in the cytosol. Fumarase (EC 4.2.1.2), encoded by fumA or fumC. Rhea 12463, 12461; KEGG R01082; MetaNetX MNXR99705.
- L-Malate + O2 ⇌ Hydrogen peroxide + Oxaloacetate in the cytosol. Malate oxidase (EC 1.1.5.4), no gene assigned. Rhea 10513, 10512; KEGG R00360; MetaNetX MNXR101715.
- Acetyl-CoA + H2O + Oxaloacetate → Citrate + CoA + H+ in the cytosol. Citrate synthase (EC 2.3.3.16, 2.3.3.1, 2.3.3.3), encoded by gltA. Rhea 16847, 16846; KEGG R00351; MetaNetX MNXR96920.
- Citrate ⇌ Cis-Aconitate + H2O in the cytosol. Aconitase (half-reaction A, Citrate hydro-lyase) (EC 4.2.1.3), encoded by acnB or acnA. Rhea 10230, 10229; KEGG R01325; MetaNetX MNXR95386.
- Cis-Aconitate + H2O ⇌ Isocitrate in the cytosol. Aconitase (half-reaction B, Isocitrate hydro-lyase) (EC 4.2.1.3), encoded by acnB or acnA. Rhea 22145, 22144; KEGG R01900; MetaNetX MNXR95387.
- Isocitrate + NADP+ ⇌ 2-Oxoglutarate + CO2 + NADPH in the cytosol. Isocitrate dehydrogenase (NADP) (EC 1.1.1.42), encoded by icdA. Rhea 19629, 19630; KEGG R00267; MetaNetX MNXR100781.
- 2-Oxoglutarate + CoA + NAD+ → CO2 + NADH + Succinyl-CoA in the cytosol. 2-Oxogluterate dehydrogenase (EC 1.2.1.52, 2.3.1.61, 1.8.1.4, 1.2.4.2), encoded by lpdA and sucA and sucB. Rhea 27789, 27788; KEGG R08549; MetaNetX MNXR95655.
- Citrate → Acetate + Oxaloacetate in the cytosol. Citrate lyase (EC 4.1.3.6), encoded by (citF and citE and citD) and citX. Rhea 10763, 10762; KEGG R00362; MetaNetX MNXR96731.
- L-Malate + NAD+ ⇌ H+ + NADH + Oxaloacetate in the cytosol. Malate dehydrogenase (EC 1.1.1.37, 1.1.1.299), encoded by mdh. Rhea 21432, 21433; KEGG R00342; MetaNetX MNXR101439.
- L-Malate + Ubiquinone-8 → Oxaloacetate + Ubiquinol-8 in the cytosol. Malate dehydrogenase (ubiquinone 8 as acceptor), encoded by mqo. Rhea 29084, 29086; MetaNetX MNXR101440.
- L-Malate + Menaquinone 8 → Menaquinol 8 + Oxaloacetate in the cytosol. Malate dehydrogenase (menaquinone 8 as acceptor), encoded by mqo. Rhea 29090, 29089; MetaNetX MNXR101441.
- Fumarate + Menaquinol 8 → Menaquinone 8 + Succinate in the cytosol. Fumarate reductase, encoded by frdD and frdC and frdB and frdA. Rhea 29216, 29215; MetaNetX MNXR99637.

Genes: acnB, acnA, lpdA, sucA, sucB, citF, citE, citD, citX, gltA, frdD, frdC, frdB, frdA, fumA, fumC, icdA, mdh, mqo, sucC, sucD

Subsystem: Citric Acid Cycle